Insights into the molecular mechanisms of methylmalonic acidemia using microarray technology
Insights into the molecular mechanisms of methylmalonic acidemia using microarray technology. Lianshu Han, et al. Int J Clin Exp Med. 2015;8(6):8866-8879. PMC4538064, F3

A. Genes with differential expression (fold-change ≥1.5 or ≤-1.5) in the MAPK signaling pathway. B. Genes with differential expression (fold-change ≥1.5 or ≤-1.5) in the p53 signal pathway.

Possible Homo sapiens genes, matched automatically to the figure's text: SRF, MOS, NF1, FLNA, TNF, TRAF2, GCK, MAX, FAS, DAXX, CD14, TAB2, ATM, CASP3, PRD, KEL
